Reaction: diphosphate + an L-seryl-[tRNAsec] + AMP = ATP + SEC-tRNAs + L-serine
Not balanced or not checked.
Compounds:
- diphosphate (MNXM11; chebi:33019), HO7P2, charge -3, SMILES [H]OP(=O)([O-])OP(=O)([O-])[O-]
- an L-seryl-[tRNAsec] (MNXM163837; metacycM:L-seryl-SEC-tRNAs), C31H40N12O23P3*, charge -2, SMILES [*]OP(=O)([O-])OC[C@H]1O[C@@H](N2C=CC(N)=NC2=O)[C@H](O)[C@@H]1OP(=O)([O-])OC[C@H]1O[C@@H](N2C=CC(N)=NC2=O)[C@H](O)[C@@H]1OP(=O)([O-])OC[C@H]1O[C@@H](N2C=NC3=C(N)N=CN=C32)[C@H](OC(=O)[C@@H]([NH3+])CO)[C@@H]1O
- AMP (MNXM728294; chebi:456215), C10H12N5O7P, charge -2, SMILES NC1=NC=NC2=C1N=CN2[C@@H]1O[C@H](COP(=O)([O-])[O-])[C@@H](O)[C@H]1O
- ATP (MNXM3; chebi:30616), C10H12N5O13P3, charge -4, SMILES NC1=NC=NC2=C1N=CN2[C@@H]1O[C@H](COP(=O)([O-])OP(=O)([O-])OP(=O)([O-])[O-])[C@@H](O)[C@H]1O
- SEC-tRNAs (MNXM681346; seedM:cpd28149)
- L-serine (MNXM737787; chebi:33384), C3H7NO3, charge 0, SMILES [NH3+][C@@H](CO)C(=O)[O-]

The same reaction in each source database:
- ModelSEED: ATP + L-Serine + H+ + SEC-tRNAs = PPi + AMP + L-seryl-SEC-tRNAs

Names: RXN0-2161.c; RXN0-2161.d; serine--tRNA ligase
EC numbers: 6.1.1.11 (serine--tRNA ligase)
Source identifiers: ModelSEED rxn26009, ModelSEED rxn38524
MetaNetX MNXR177634
